Acetyl-CoA biosynthesis in Neurospora crassa (strain ATCC 24698 / 74-OR23-1A / CBS 708.71 / DSM 1257 / FGSC 987)

Class: Metabolic intermediate biosynthesis

Sub-pathway: acetyl-CoA from acetate
Step 1 of 2: Probable acetate kinase, gene B12J7.040, UniProt Q7SH17, EC 2.7.2.1
  acetate + ATP = acetyl phosphate + ADP [RHEA:11352]
  Cofactors: Mg(2+)
  Evidence for the pathway: by sequence model
